Tlx3 (MGI:MGI:1351209)
GO-CAM causal activity model. Organism: Mus musculus.

Annotated activities:
- Tlx3 acts causally upstream of or within neuron migration (occurs in dorsal grey horn; results in movement of neuron) [mutant phenotype: PMID 15229182]
- Tlx3 acts causally upstream of or within regulation of respiratory gaseous exchange by nervous system process [mutant phenotype: PMID 15527896]
- Tlx3 acts causally upstream of or within cell fate specification (results in specification of glutamatergic neuron) [mutant phenotype: PMID 15064766]
- Tlx3 acts causally upstream of or within neuron differentiation (results in acquisition of features of sensory neuron) [mutant phenotype: PMID 22787056]
- Tlx3 acts causally upstream of or within negative regulation of neuron differentiation (occurs in spinal cord lateral wall) [genetic interaction: PMID 16234809]
- Tlx3 acts causally upstream of or within neuron differentiation [mutant phenotype: PMID 12023301]
- Tlx3 acts causally upstream of or within central nervous system development [mutant phenotype: PMID 12023301]
- Tlx3 acts causally upstream of or within neuron fate specification (occurs in spinal cord roof plate; results in specification of glutamatergic neuron) [genetic interaction: PMID 16234809]
- Tlx3 acts causally upstream of or within neuron fate specification (occurs in spinal cord lateral wall; results in specification of glutamatergic neuron) [genetic interaction: PMID 16234809]
- Tlx3 acts causally upstream of or within negative regulation of neuron differentiation (occurs in spinal cord roof plate) [genetic interaction: PMID 16234809]
- Tlx3 acts causally upstream of or within respiratory gaseous exchange by respiratory system [mutant phenotype: PMID 10700185]
- Tlx3 acts causally upstream of or within cell fate specification (results in specification of GABAergic neuron) [genetic interaction: PMID 15064766]
- Tlx3 has protein binding; input Pbx3 [physical interaction: PMID 15466398]
Other statements:
- Tlx3 (located in nucleus (part of CNS neuron (sensu Vertebrata); part of medulla oblongata)) [direct assay: PMID 15466398]